Possible Homo sapiens genes, matched automatically to the figure's text: ATIC, NT5C2, EMP2, IMPA1, BRAP, APRT, MFAP1, WDTC1

Caption: Metabolic pathways related to the inhibition and reduction in L. monocytogenes biofilm by plantaricin Q7. The red text boxes indicate up-regulation and the blue text boxes indicate down-regulation. The orange dashed circles represent the two metabolites with the largest difference in fold in the inhibition groups, and the green dashed circles represent the two metabolites with the largest difference in fold in the reduction groups. The remaining dashed lines indicate direct or indirect connections between metabolic pathways. The green background indicates purine metabolism, the gray background indicates arginine biosynthesis, the pink background indicates glycerol phospholipid metabolism, and the light orange background indicates plantaricin Q7 acting on the L. monocytogenes biofilm
Paper: Metabolomic Approaches to Study the Potential Inhibitory Effects of Plantaricin Q7 against Listeria monocytogenes Biofilm. Yinxue Liu, et al. Foods. 2024 Aug;13(16). PMC11353926, F9
Pathway figure: Metabolic pathways related to the inhibition and reduction in L
